EPOR+CSF2RB
Organism: Homo sapiens

Ligands in cell-cell communication lists:
- EPO (Erythropoietin): listed by ICELLNET v2; Cytokine: type 1; PMID 15456912